One subsystem of Herrgård2008_MetabolicNetwork_Yeast (BioModels MODEL0072364382), a genome-scale metabolic model of Saccharomyces cerevisiae: 38 reactions.

1. C-s24 sterol reductase, endoplamic reticular, EC 1.3.1.71
   Ergosta-5,7,22,24,(28)-tetraen-3beta-ol + H+ + NADPH <-> Ergosterol + NADP+  (endoplasmic reticulum)

2. UDP-glucose:ergosterol glucosyltransferase, EC 2.4.1.173
   Ergosterol + UDPglucose <-> ergosterol 3-beta-D-glucoside + H+ + UDP  (cytoplasm)
   Evidence: PMID 10224056

3. Hydroxymethylglutaryl CoA reductase, EC 1.1.1.34
   CoA + (R)-Mevalonate + 2 NADP+ <-> 2 H+ + Hydroxymethylglutaryl-CoA + 2 NADPH  (cytoplasm)

4. Hydroxymethylglutaryl CoA synthase, EC 2.3.3.10
   CoA + H+ + Hydroxymethylglutaryl-CoA <-> Acetoacetyl-CoA + Acetyl-CoA + H2O  (cytoplasm)

5. Hydroxymethylglutaryl CoA reductase, EC 1.1.1.34
   CoA + (R)-Mevalonate + 2 NADP+ <-> 2 H+ + Hydroxymethylglutaryl-CoA + 2 NADPH  (cytoplasm)

6. Hydroxymethylglutaryl CoA synthase, mitochondrial, EC 2.3.3.10
   CoA + H+ + Hydroxymethylglutaryl-CoA <-> Acetoacetyl-CoA + Acetyl-CoA + H2O  (mitochondrion)

7. lanosterol synthase, EC 5.4.99.7
   (S)-Squalene-2,3-epoxide <-> Lanosterol  (cytoplasm)

8. cytochrome P450 lanosterol 14-alpha-demethylase (NADP), EC 1.6.2.4
   2 H+ + Lanosterol + 3 NADPH + 3 O2 <-> 4,4-dimethylcholesta-8,14,24-trienol + Formate + 4 H2O + 3 NADP+  (cytoplasm)
   Evidence: PMID 10622712

9. cytochrome P450 lanosterol 14-alpha-demethylase (NAD), EC 1.6.2.2
   2 H+ + Lanosterol + 3 NADH + 3 O2 <-> 4,4-dimethylcholesta-8,14,24-trienol + Formate + 4 H2O + 3 NAD+  (cytoplasm)
   Evidence: PMID 10622712

10. cytochrome P450 lanosterol 14-alpha-demethylase (NAD), EC 1.6.2.2
   2 H+ + Lanosterol + 3 NADH + 3 O2 <-> 4,4-dimethylcholesta-8,14,24-trienol + Formate + 4 H2O + 3 NAD+  (cytoplasm)
   Evidence: PMID 10622712

11. C-14 sterol reductase, EC 1.3.1.70
   4,4-dimethylcholesta-8,14,24-trienol + H+ + NADPH <-> 4,4-dimethylzymosterol + NADP+  (cytoplasm)

12. C-4 sterol methyl oxidase (4,4-dimethylzymosterol), EC 1.14.13.72
   4,4-dimethylzymosterol + 3 H+ + 3 NADPH + 3 O2 <-> 4-Methylzymosterol intermediate 1 + 4 H2O + 3 NADP+  (cytoplasm)

13. C-3 sterol dehydrogenase (4-methylzymosterol), EC 1.1.1.170
   4-Methylzymosterol intermediate 1 + NAD+ <-> 4-Methylzymosterol intermediate 2 + CO2 + H+ + NADH  (cytoplasm)

14. C-3 sterol keto reductase (4-methylzymosterol), EC 1.1.1.270
   4-Methylzymosterol intermediate 2 + H+ + NADPH <-> 4-methylzymosterol + NADP+  (cytoplasm)

15. C-4 sterol methyl oxidase (4-methylzymosterol), EC 1.14.13.72
   4-methylzymosterol + 3 H+ + 3 NADPH + 3 O2 <-> 4 H2O + 3 NADP+ + zymosterol intermediate 1  (cytoplasm)

16. C-3 sterol dehydrogenase (zymosterol), EC 1.1.1.170
   NAD+ + zymosterol intermediate 1 <-> CO2 + H+ + NADH + zymosterol intermediate 2  (cytoplasm)

17. C-3 sterol keto reductase (zymosterol), EC 1.1.1.270
   H+ + NADPH + zymosterol intermediate 2 <-> NADP+ + zymosterol  (cytoplasm)

18. cholestenol delta-isomerase, lumped reaction
   S-Adenosyl-L-methionine + O2 + zymosterol <-> S-Adenosyl-L-homocysteine + Ergosta-5,7,22,24,(28)-tetraen-3beta-ol + H+ + 2 H2O  (cytoplasm)

19. S-adenosyl-methionine delta-24-sterol-c-methyltransferase, EC 2.1.1.41
   S-Adenosyl-L-methionine + zymosterol <-> S-Adenosyl-L-homocysteine + fecosterol + H+  (cytoplasm)

20. C-8 sterol isomerase
   fecosterol <-> episterol  (cytoplasm)

21. C-5 sterol desaturase
   episterol + H+ + NADPH + O2 <-> ergosta-5,7,24(28)-trienol + 2 H2O + NADP+  (cytoplasm)

22. C-22 sterol desaturase (NADP), EC 1.6.2.4
   ergosta-5,7,24(28)-trienol + H+ + NADPH + O2 <-> Ergosta-5,7,22,24,(28)-tetraen-3beta-ol + 2 H2O + NADP+  (cytoplasm)
   Evidence: PMID 10622712

23. C-22 sterol desaturase (NAD), EC 1.6.2.2
   ergosta-5,7,24(28)-trienol + H+ + NADH + O2 <-> Ergosta-5,7,22,24,(28)-tetraen-3beta-ol + 2 H2O + NAD+  (cytoplasm)
   Evidence: PMID 10622712

24. C-22 sterol desaturase (NAD), EC 1.6.2.2
   ergosta-5,7,24(28)-trienol + H+ + NADH + O2 <-> Ergosta-5,7,22,24,(28)-tetraen-3beta-ol + 2 H2O + NAD+  (cytoplasm)
   Evidence: PMID 10622712

25. mevalonate kinase (atp), EC 2.7.1.36
   ATP + (R)-Mevalonate <-> (R)-5-Phosphomevalonate + ADP + H+  (cytoplasm)

26. mevalonate kinase (ctp), EC 2.7.1.36
   CTP + (R)-Mevalonate <-> (R)-5-Phosphomevalonate + CDP + H+  (cytoplasm)

27. mevalonate kinase (gtp), EC 2.7.1.36
   GTP + (R)-Mevalonate <-> (R)-5-Phosphomevalonate + GDP + H+  (cytoplasm)

28. mevalonate kinase (utp), EC 2.7.1.36
   (R)-Mevalonate + UTP <-> (R)-5-Phosphomevalonate + H+ + UDP  (cytoplasm)

29. phosphomevalonate kinase, EC 2.7.4.2
   (R)-5-Phosphomevalonate + ATP <-> (R)-5-Diphosphomevalonate + ADP  (cytoplasm)

30. Mevalonate pyrophoshate decarboxylase, EC 4.1.1.33
   (R)-5-Diphosphomevalonate + ATP <-> ADP + CO2 + Isopentenyl diphosphate + Phosphate  (cytoplasm)

31. dimethylallyltranstransferase, EC 2.5.1.1
   Dimethylallyl diphosphate + Isopentenyl diphosphate <-> Geranyl diphosphate + Diphosphate  (cytoplasm)

32. geranyltranstransferase, EC 2.5.1.1
   Geranyl diphosphate + Isopentenyl diphosphate <-> Farnesyl diphosphate + Diphosphate  (cytoplasm)

33. farnesyltranstransferase, EC 2.5.1.1
   Farnesyl diphosphate + Isopentenyl diphosphate <-> Geranylgeranyl diphosphate + Diphosphate  (cytoplasm)
   Evidence: PMID 7665600

34. Squalene synthase, EC 2.5.1.21
   2 Farnesyl diphosphate + H+ + NADPH <-> NADP+ + 2 Diphosphate + Squalene  (cytoplasm)

35. isopentenyl-diphosphate D-isomerase, EC 5.3.3.2
   Isopentenyl diphosphate <-> Dimethylallyl diphosphate  (cytoplasm)

36. Squalene epoxidase, endoplasmic reticular (NADP), EC 1.14.99.7
   H+ + NADPH + O2 + Squalene <-> (S)-Squalene-2,3-epoxide + H2O + NADP+  (endoplasmic reticulum)
   Evidence: PMID 10622712

37. Squalene epoxidase, endoplasmic reticular (NAD), EC 1.14.99.7
   H+ + NADH + O2 + Squalene <-> (S)-Squalene-2,3-epoxide + H2O + NAD+  (endoplasmic reticulum)
   Evidence: PMID 10622712

38. Squalene epoxidase, endoplasmic reticular (NAD), EC 1.14.99.7
   H+ + NADH + O2 + Squalene <-> (S)-Squalene-2,3-epoxide + H2O + NAD+  (endoplasmic reticulum)
   Evidence: PMID 10622712

Subsystem: Sterol Metabolism